Drug: Fedratinib hydrochloride (USAN)
KEGG drug D11296
Also called: Fedratinib hydrochloride hydrate (JAN); Fedratinib dihydrochloride monohydrate; Inrebic (TN)

[Properties]
- Formula: C27H36N6O3S. 2HCl. H2O
- Exact mass: 614.2209
- Mol weight: 615.61

[Efficacy]
- Antineoplastic, Janus kinase (JAK) inhibitor

[Diseases]
- Myelofibrosis

[Targets]
- JAK2

[Pathways of the targets]
- JAK-STAT signaling pathway (hsa04630)
- Pathways in cancer (hsa05200)

[Metabolism]
- Enzyme: CYP3A4, CYP2C19, FMO3

[Class]
- Anti-inflammatory
- DG01985  Disease modifying anti-rheumatic drug (DMARD)
- DG02020  JAK inhibitor
- Metabolizing enzyme substrate
- DG01639  CYP2C19 substrate
- DG01633  CYP3A/CYP3A4 substrate
- DG02913  CYP3A4 substrate
- DG03306  FMO substrate
- DG02950  FMO3 substrate

[Classification]
- Anatomical Therapeutic Chemical (ATC) classification > L ANTINEOPLASTIC AND IMMUNOMODULATING AGENTS > L01 ANTINEOPLASTIC AGENTS > L01E PROTEIN KINASE INHIBITORS > L01EJ Janus-associated kinase (JAK) inhibitors > L01EJ02 Fedratinib
- USP drug classification > Antineoplastics > Molecular Target Inhibitors > Multitargeted Kinase Inhibitors, FLT3 > Fedratinib
- Therapeutic category of drugs in Japan > 4  Agents affecting cellular function > 42  Antineoplastics > 429  Miscellaneous > 4291  Other Antitumors
- Drug groups > Anti-inflammatory > DG01985  Disease modifying anti-rheumatic drug (DMARD) > DG02020  JAK inhibitor > DG02968  Fedratinib
- Drug groups > Metabolizing enzyme substrate > DG01639  CYP2C19 substrate > DG02968  Fedratinib
- Drug groups > Metabolizing enzyme substrate > DG01633  CYP3A/CYP3A4 substrate > DG02913  CYP3A4 substrate > DG02968  Fedratinib
- Drug groups > Metabolizing enzyme substrate > DG03306  FMO substrate > DG02950  FMO3 substrate > DG02968  Fedratinib
- Target-based classification of drugs > Protein kinases > Non-receptor tyrosine kinases > JAK family > JAK2
- New drug approvals in the USA [br08319.html] > New molecular entities and new therapeutic biological products
- New drug approvals in Japan [br08318.html] > Drugs with new active ingredients
- New drug approvals in the USA, Europe and Japan [br08328.html] > Approval dates by FDA, EMA and PMDA
- Drug metabolizing enzymes and transporters [br08309.html] > Drug metabolizing enzymes

[Comment]
- Treatment of intermediate-2 or high-risk primary or secondary (post-polycythemia vera or post-essential thrombocythemia) myelofibrosis (MF)
- Therapeutic category: 4291
- ATC code: L01EJ02
- Chemical structure group: DG02968
- Product (DG02968): D11296<JP/US>

[Cross-references]
- CAS: 1374744-69-0
- PubChem: 384585274
